1-(9Z,12Z,15Z-octadecatrienoyl)-2-hexadecanoyl-3-O-beta-D-galactosyl-sn-glycerol (cpd25025) in ModelSEED biochemistry

formula C43H76O10, charge 0, mass 752.0; SMILES CC/C=C\C/C=C\C/C=C\CCCCCCCC(=O)OC[C@H](CO[C@@H]1O[C@H](CO)[C@H](O)[C@H](O)[C@H]1O)OC(=O)CCCCCCCCCCCCCCC; InChIKey OYPVEICJGOKWFP-FAFOYRQUSA-N

Synonyms: 1-18:3-2-16:0-monogalactosyldiacylglycerol; 18:3-16:0-MGDG

MetaCyc CPD-8074

Formed in:
- 1-(9Z,12Z-octadecadienoyl)-2-hexadecanoyl-3-O-beta-D-galactosyl-sn-glycerol <=> 2 H+ + 1-(9Z,12Z,15Z-octadecatrienoyl)-2-hexadecanoyl-3-O-beta-D-galactosyl-sn-glycerol (rxn24763, EC 1.14.99.-)
- 1-(9Z,12Z,15Z-octadecatrienoyl)-2-hexadecanoyl-3-O-beta-D-galactosyl-sn-glycerol [inside] <=> 1-(9Z,12Z,15Z-octadecatrienoyl)-2-hexadecanoyl-3-O-beta-D-galactosyl-sn-glycerol [outside] (rxn33804)
- O2 + 2 H+ + 1-(9Z,12Z-octadecadienoyl)-2-hexadecanoyl-3-O-beta-D-galactosyl-sn-glycerol + 2 Reduced-ferredoxins <=> 2 H2O + 1-(9Z,12Z,15Z-octadecatrienoyl)-2-hexadecanoyl-3-O-beta-D-galactosyl-sn-glycerol + 2 Oxidized-ferredoxins (rxn48385)
Consumed in:
- UDP-galactose + 1-(9Z,12Z,15Z-octadecatrienoyl)-2-hexadecanoyl-3-O-beta-D-galactosyl-sn-glycerol <=> UDP + H+ + 1-18:3-2-16:0-digalactosyldiacylglycerol (rxn22692, EC 2.4.1.241)
- 1-(9Z,12Z,15Z-octadecatrienoyl)-2-hexadecanoyl-3-O-beta-D-galactosyl-sn-glycerol <=> 2 H+ + 1-(9Z,12Z,15Z-octadecatrienoyl)-2-(7Z-hexadecenoyl)-3-O-beta-D-galactosyl-sn-glycerol (rxn24787, EC 1.14.99.-)
- 1-(9Z,12Z,15Z-octadecatrienoyl)-2-hexadecanoyl-3-O-beta-D-galactosyl-sn-glycerol + UDP-D-galactopyranose <=> UDP + H+ + 1-18:3-2-16:0-digalactosyldiacylglycerol (rxn37717, EC 2.4.1.241)
- UDP-galactose + 3 H+ + 1-(9Z,12Z,15Z-octadecatrienoyl)-2-hexadecanoyl-3-O-beta-D-galactosyl-sn-glycerol <=> UDP + 1-18:1-2-16:0-digalactosyldiacylglycerol (rxn38935, EC 2.4.1.241)
- UDP-galactose + H+ + 1-(9Z,12Z,15Z-octadecatrienoyl)-2-hexadecanoyl-3-O-beta-D-galactosyl-sn-glycerol <=> UDP + 1-18:2-2-16:0-digalactosyldiacylglycerol (rxn38936, EC 2.4.1.241)
- UDP-galactose + H+ + 1-(9Z,12Z,15Z-octadecatrienoyl)-2-hexadecanoyl-3-O-beta-D-galactosyl-sn-glycerol <=> UDP + 1-16:0-2-18:2-digalactosyldiacylglycerol (rxn38937, EC 2.4.1.241)
- UDP-galactose + 1-(9Z,12Z,15Z-octadecatrienoyl)-2-hexadecanoyl-3-O-beta-D-galactosyl-sn-glycerol <=> UDP + H+ + 1-16:0-2-18:3-digalactosyldiacylglycerol (rxn38938, EC 2.4.1.241)
- O2 + 2 H+ + 1-(9Z,12Z,15Z-octadecatrienoyl)-2-hexadecanoyl-3-O-beta-D-galactosyl-sn-glycerol + 2 Reduced-ferredoxins <=> 2 H2O + 1-(9Z,12Z,15Z-octadecatrienoyl)-2-(7Z-hexadecenoyl)-3-O-beta-D-galactosyl-sn-glycerol + 2 Oxidized-ferredoxins (rxn41129, EC 1.14.19.42)